# 2-Octaprenyl-3-methyl-5-hydroxy-6-methoxy-1,4-benzoquinone + S-Adenosyl-L-methionine <=> Ubiquinone-8 + S-Adenosyl-L-homocysteine
KEGG reaction R05614

Equation:
2-Octaprenyl-3-methyl-5-hydroxy-6-methoxy-1,4-benzoquinone + S-Adenosyl-L-methionine <=> Ubiquinone-8 + S-Adenosyl-L-homocysteine

Substrate-product pairs:
* S-Adenosyl-L-methionine / S-Adenosyl-L-homocysteine (RC00003)
* 2-Octaprenyl-3-methyl-5-hydroxy-6-methoxy-1,4-benzoquinone / Ubiquinone-8 (RC01895)

Pathways:
* Biosynthesis of secondary metabolites (map01110)

Enzymes:
* 3-demethylubiquinol 3-O-methyltransferase (EC 2.1.1.64)

Orthologs:
* 2-polyprenyl-6-hydroxyphenyl methylase / 3-demethylubiquinone-9 3-methyltransferase (ubiG, K00568): E. coli ubiG
